RNF41 (Homo sapiens): relations recorded in PhosphoSitePlus

RNF41 has its phosphorylation controlled by MARK2 [PMID 24259665].